Organism: Streptococcus pneumoniae serotype 2 (strain D39 / NCTC 7466)

Sub-pathway: D-glyceraldehyde 3-phosphate and glycerone phosphate from D-tagatose 6-phosphate
Step 1 of 2: Tagatose-6-phosphate kinase, gene lacC (SPD_1051), UniProt Q04KC3, EC 2.7.1.144
  D-tagatofuranose 6-phosphate + ATP = D-tagatofuranose 1,6-bisphosphate + ADP + H(+) [RHEA:12420]
  Evidence for the pathway: by sequence model

Pathway: D-tagatose 6-phosphate degradation (carbohydrate metabolism) in Streptococcus pneumoniae serotype 2 (strain D39 / NCTC 7466).
